A drug

## Properties
* Formula: C18H30NO3S. Br
* Exact mass: 419.1130
* Mol weight: 420.41

## Efficacy
* Muscarinic acetylcholine receptor antagonist

## Pathways of the targets
* Neuroactive ligand-receptor interaction (hsa04080)
* Cholinergic synapse (hsa04725)

Name of this drug: Penthienate bromide (NF XIII)
KEGG drug D07081

## Classification
* Anatomical Therapeutic Chemical (ATC) classification > A ALIMENTARY TRACT AND METABOLISM > A03 DRUGS FOR FUNCTIONAL GASTROINTESTINAL DISORDERS > A03A DRUGS FOR FUNCTIONAL GASTROINTESTINAL DISORDERS > A03AB Synthetic anticholinergics, quaternary ammonium compounds > A03AB04 Penthienate
* Target-based classification of drugs > G Protein-coupled receptors > Rhodopsin family > Acetylcholine (muscarinic) > CHRM

## Comment
* Quaternary ammonium compound
* ATC code: A03AB04

## Cross-references
* CAS: 60-44-6
* PubChem: 51091423
* LigandBox: D07081
* J-GLOBAL: J231.266B
